Regulon: lsrR regulon
Species: Escherichia coli K-12 MG1655
Database: CoryneRegNet 7
Regulator gene: b1512, DNA-binding transcriptional repressor LsrR

Repressed targets (9):
Operon starting at b1513
  - lsrG (b1518), (4S)-4-hydroxy-5-phosphonooxypentane-2,3-dione isomerase: experimental (RegulonDB)
  - lsrB (b1516), Autoinducer-2 ABC transporter periplasmic binding protein: experimental (RegulonDB)
  - lsrC (b1514), Autoinducer-2 ABC transporter membrane subunit LsrC: experimental (RegulonDB)
  - lsrA (b1513), Autoinducer-2 ABC transporter ATP binding subunit: experimental (RegulonDB)
  - lsrD (b1515), Autoinducer-2 ABC transporter membrane subunit LsrD: experimental (RegulonDB)
  - tam (b1519), trans-aconitate 2-methyltransferase: experimental (RegulonDB)
  - lsrF (b1517), 3-hydroxy-2,4-pentadione 5-phosphate thiolase: experimental (RegulonDB)
Operon starting at b1512
  - lsrR (b1512), DNA-binding transcriptional repressor LsrR: experimental (RegulonDB)
  - lsrK (b1511), autoinducer-2 kinase: experimental (RegulonDB)
